Slc1a3 (MGI:MGI:99917)
Organism: Mus musculus
Type: Gene Ontology causal activity model

Annotated activities:
- Slc1a3 has L-glutamate transmembrane transporter activity [mutant phenotype: PMID 15305132]
- Slc1a3 has amino acid binding [direct assay: PMID 7903437]
- Slc1a3 has glutamate binding [direct assay: PMID 7903437]
- Slc1a3 has high-affinity L-glutamate transmembrane transporter activity [direct assay, mutant phenotype: PMID 14723703, PMID 15390100, PMID 7903437]
- Slc1a3 acts causally upstream of or within obsolete response to inorganic substance [sequence orthology: PMID 7723632]
- Slc1a3 acts causally upstream of or within response to wounding [mutant phenotype: PMID 9753165]
- Slc1a3 acts causally upstream of or within cranial nerve development (results in development of cerebellum) [mutant phenotype: PMID 9753165]
- Slc1a3 acts causally upstream of or within L-glutamate import [mutant phenotype: PMID 15390100]
- Slc1a3 acts causally upstream of or within response to amino acid [sequence orthology: PMID 7723632]
- Slc1a3 acts causally upstream of or within L-glutamate transmembrane transport [direct assay, sequence orthology: PMID 14723703, PMID 7723632]
- Slc1a3 acts causally upstream of or within response to antibiotic [mutant phenotype: PMID 15862894]
- Slc1a3 acts causally upstream of or within response to xenobiotic stimulus (occurs in retina) [mutant phenotype: PMID 9539795]
- Slc1a3 acts causally upstream of or within positive regulation of synaptic transmission [mutant phenotype: PMID 9539795]
- Slc1a3 acts causally upstream of or within sensory perception of sound [mutant phenotype: PMID 11102482]
- Slc1a3 acts causally upstream of or within neuromuscular process controlling balance [mutant phenotype: PMID 9753165]
- Slc1a3 acts causally upstream of or within auditory behavior [mutant phenotype: PMID 11102482]
- Slc1a3 acts causally upstream of or within response to light stimulus (occurs in retina) [mutant phenotype: PMID 9539795]
- Slc1a3 acts causally upstream of or within cell morphogenesis involved in neuron differentiation (occurs in cerebellum; results in morphogenesis of Purkinje cell) [mutant phenotype: PMID 9753165]
- Slc1a3 has protein binding; input Septin2 [physical interaction: PMID 14723703]
Other statements:
- Slc1a3 (located in cell periphery) [direct assay: PMID 20531390]
- Slc1a3 (located in cell projection (part of cerebellum; part of Bergmann glial cell)) [direct assay: PMID 14723703]
- Slc1a3 (located in cell projection (part of optic chiasma; part of retinal ganglion cell)) [direct assay: PMID 12971893]
- Slc1a3 (located in cell projection (part of radial glial cell)) [direct assay: PMID 9671661]
- Slc1a3 (located in cell projection) [direct assay: PMID 15965470]
- Slc1a3 (located in cell surface (part of Bergmann glial cell)) [direct assay: PMID 14723703]
- Slc1a3 (located in neuron projection) [direct assay: PMID 20531390]
- Slc1a3 (located in neuronal cell body (part of retinal ganglion cell; part of optic chiasma)) [direct assay: PMID 12971893]
- Slc1a3 (located in neuronal cell body (part of spinal cord; part of neurecto-epithelial cell)) [direct assay: PMID 9364068]
- Slc1a3 (located in neuronal cell body (part of telencephalon; part of glial cell)) [direct assay: PMID 11133151]
- Slc1a3 (located in neuronal cell body) [direct assay: PMID 15965470]
- Slc1a3 (located in plasma membrane (part of Bergmann glial cell)) [direct assay: PMID 14723703]